POMP (proteasome maturation protein)
Signalling relations curated in SPIKE. Organism: Homo sapiens.

- Interacts with: SNORD12C [PMID 11934899]; POMP (Y2H) [PMID 17948026]; POMP (Y2H) [PMID 17948026]; PSMB2 (Y2H) [PMID 17948026]; PSMB1 (Y2H) [PMID 14733938, 17948026]; PSMA7 (Y2H) [PMID 17948026]; PSMB6 (Y2H) [PMID 14733938, 17948026]; PSMB5 (Y2H) [PMID 14733938, 17948026]; PSMB4 (Y2H) [PMID 17948026]; PSMB3 (Y2H) [PMID 17948026]; PSMB7 (Y2H) [PMID 14733938, 17948026]; PSMA4 (Y2H) [PMID 17948026]; PSMA3 (Y2H) [PMID 17948026]; PSMB9 (Y2H) [PMID 14733938]; GRB2 (Y2H) [PMID 18624398]